# Med16, mediator complex subunit 16 (Macaca mulatta)

Lipid-related gene in the LIPID MAPS Proteome Database (LMP013177). Gene ID 299607.

Synonyms: Thrap5;
Alternate names: mediator of RNA polymerase II transcription subunit 16; thyroid hormone receptor associated protein 5;
Map Location: 7q11